# GATOR1 complex
Organism: Schizosaccharomyces pombe 972h-
Complex Portal accession: CPX-26523
Assembly: Heterotrimer

GTPase activating complex which functions as an inhibitor of the amino acid-sensing branch of the TORC1 pathway. In response to amino acid depletion, the complex strongly increases GTP hydrolysis by RRAGAB within the heterodimeric Rag complex (CPX-26516) converting the protein to its inactive GDP-bound form. This releases TORC1 (CPX-26512) from the lysosomal surface and inhibits TORC1 signaling The GATOR1 complex is negatively regulated by GATOR2 complex (CPX-26527).

Gene Ontology: vacuolar membrane (GO:0005774); GATOR1 complex (GO:1990130); negative regulation of TORC1 signaling (GO:1904262)

Components:
1. SPAC23H3.03c (Nitrogen permease regulator 2 homolog, UniProt O42857)
2. iml1 (Vacuolar membrane-associated protein iml1, UniProt O74788)
3. SPBC543.04 (Nitrogen permease regulator 3-like protein, UniProt Q9HGM7)

Evidence: biological system reconstruction evidence based on inference from background scientific knowledge used in manual assertion (ECO:0005547)
References: PMID 29199950, PMID 33534698, PMID 27227887